CR2
Organism: Homo sapiens
Identifier: P20023
Protein name: Complement receptor type 2

Regulation collected from pathway and interaction resources:
C3 (Complement C3) acts on CR2 [CellChatDB, CellTalkDB, Cellinker, HINT, HPRD, ICELLNET, InnateDB, IntAct, SPIKE, connectomeDB2020; PMID 16234578, 17434528, 16785534, 11387479, 15713468, 21527715, 11684127, 1830068, 6230668, 19164292, 30566277]
FCER2 (Low affinity immunoglobulin epsilon Fc receptor) acts on CR2 [CellChatDB, CellPhoneDB, HPRD, ICELLNET, LRdb, connectomeDB2020; PMID 16785534, 7515913, 8766552, 16172256]
IFNA1 acts on CR2 [CellTalkDB, Cellinker, HPRD, InnateDB; PMID 16785534, 1849076, 19164292]
C4A (Complement C4-A) acts on CR2 [CellChatDB, Cellinker; PMID 16234578]
HLA-DRA (HLA class II histocompatibility antigen, DR alpha chain) acts on CR2 [Cellinker; PMID 8119731]
HLA-DRB1 (HLA class II histocompatibility antigen, DRB1 beta chain) acts on CR2 [Cellinker; PMID 8119731]
IFNA2 (Interferon alpha-2) acts on CR2 [Cellinker; PMID 16785534]
Signalling regulators without a cited paper, each activates CR2: CD22, SUMO1 [Wang]
POU2F1 (POU domain, class 2, transcription factor 1) induces transcription of CR2 [ExTRI, NTNU.Curated, Pavlidis2021; PMID 1534100, 17513763, 7680653]
NFKB1 complex induces transcription of CR2 [DoRothEA-A, ExTRI, HTRI, Pavlidis2021, TRRUST; PMID 12444129, 17513763]
NFKB1+NFKB2 complex induces transcription of CR2 [DoRothEA-A, ExTRI, HTRI, Pavlidis2021, TRRUST; PMID 12444129, 17513763]
NFKB1+REL complex induces transcription of CR2 [DoRothEA-A, ExTRI, HTRI, Pavlidis2021, TRRUST; PMID 12444129, 17513763]
NFKB1+RELA complex induces transcription of CR2 [DoRothEA-A, ExTRI, HTRI, Pavlidis2021, TRRUST; PMID 12444129, 17513763]
NFKB1+RELB complex induces transcription of CR2 [DoRothEA-A, ExTRI, HTRI, Pavlidis2021, TRRUST; PMID 12444129, 17513763]
NFKB2 complex induces transcription of CR2 [DoRothEA-A, ExTRI, HTRI, Pavlidis2021, TRRUST; PMID 12444129, 17513763]
NFKB2+REL complex induces transcription of CR2 [DoRothEA-A, ExTRI, HTRI, Pavlidis2021, TRRUST; PMID 12444129, 17513763]
NFKB2+RELA complex induces transcription of CR2 [DoRothEA-A, ExTRI, HTRI, Pavlidis2021, TRRUST; PMID 12444129, 17513763]
NFKB2+RELB complex induces transcription of CR2 [DoRothEA-A, ExTRI, HTRI, Pavlidis2021, TRRUST; PMID 12444129, 17513763]
RBPJ (Recombining binding protein suppressor of hairless) induces transcription of CR2 [ExTRI, KEGG, KEGG-MEDICUS, TFactS, TRRUST, DoRothEA confidence A; PMID 10644343, 19487031]
REL complex induces transcription of CR2 [DoRothEA-A, ExTRI, HTRI, Pavlidis2021, TRRUST; PMID 12444129, 17513763]
RELA complex induces transcription of CR2 [DoRothEA-A, ExTRI, HTRI, Pavlidis2021, TRRUST; PMID 12444129, 17513763]
RELA+RELB complex induces transcription of CR2 [DoRothEA-A, ExTRI, HTRI, Pavlidis2021, TRRUST; PMID 12444129, 17513763]
RELB complex induces transcription of CR2 [DoRothEA-A, ExTRI, HTRI, Pavlidis2021, TRRUST; PMID 12444129, 17513763]
REL+RELA complex induces transcription of CR2 [DoRothEA-A, ExTRI, HTRI, Pavlidis2021, TRRUST; PMID 12444129, 17513763]
REL+RELB complex induces transcription of CR2 [DoRothEA-A, ExTRI, HTRI, Pavlidis2021, TRRUST; PMID 12444129, 17513763]
ARID3A (AT-rich interactive domain-containing protein 3A) induces transcription of CR2 [TRRUST, DoRothEA confidence D; PMID 19487031]
CEBPB (CCAAT/enhancer-binding protein beta) induces transcription of CR2 [ExTRI, TRRUST, DoRothEA confidence D; PMID 19487031]
CREB1 (Cyclic AMP-responsive element-binding protein 1) induces transcription of CR2 [ExTRI, NTNU.Curated; PMID 11342636]
CUX1 (Homeobox protein cut-like 1) induces transcription of CR2 [JASPAR, TRRUST, DoRothEA confidence C; PMID 19487031]
CUX1 (Protein CASP) induces transcription of CR2 [JASPAR, TRRUST, DoRothEA confidence C; PMID 19487031]
FOSB+JUN complex induces transcription of CR2 [ExTRI, TFactS; PMID 11342636]
FOSB+JUNB complex induces transcription of CR2 [ExTRI, TFactS; PMID 11342636]
FOSB+JUND complex induces transcription of CR2 [ExTRI, TFactS; PMID 11342636]
FOSL1+JUN complex induces transcription of CR2 [ExTRI, TFactS; PMID 11342636]
FOSL1+JUNB complex induces transcription of CR2 [ExTRI, TFactS; PMID 11342636]
FOSL1+JUND complex induces transcription of CR2 [ExTRI, TFactS; PMID 11342636]
FOSL2+JUN complex induces transcription of CR2 [ExTRI, TFactS; PMID 11342636]
FOSL2+JUNB complex induces transcription of CR2 [ExTRI, TFactS; PMID 11342636]
FOSL2+JUND complex induces transcription of CR2 [ExTRI, TFactS; PMID 11342636]
FOS+JUN complex induces transcription of CR2 [ExTRI, TFactS; PMID 11342636]
FOS+JUNB complex induces transcription of CR2 [ExTRI, TFactS; PMID 11342636]
FOS+JUND complex induces transcription of CR2 [ExTRI, TFactS; PMID 11342636]
JUN complex induces transcription of CR2 [ExTRI, TFactS; PMID 11342636]
JUNB complex induces transcription of CR2 [ExTRI, TFactS; PMID 11342636]
JUNB+JUND complex induces transcription of CR2 [ExTRI, TFactS; PMID 11342636]
JUND complex induces transcription of CR2 [ExTRI, TFactS; PMID 11342636]
JUN+JUNB complex induces transcription of CR2 [ExTRI, TFactS; PMID 11342636]
JUN+JUND complex induces transcription of CR2 [ExTRI, TFactS; PMID 11342636]
MYC (Myc proto-oncogene protein) induces transcription of CR2 [HTRI, HTRIdb, DoRothEA confidence D; PMID 12695333]
NFATC3 (Nuclear factor of activated T-cells, cytoplasmic 3) induces transcription of CR2 [Pavlidis2021; PMID 17513763]
NFKB1 (Nuclear factor NF-kappa-B p105 subunit) induces transcription of CR2 [DoRothEA-A, ExTRI, HTRI, HTRIdb, TRRUST, DoRothEA confidence A; PMID 12444129]
NFKB2 (Nuclear factor NF-kappa-B p100 subunit) induces transcription of CR2 [Pavlidis2021; PMID 17513763]
NOTCH1 (Neurogenic locus notch homolog protein 1) induces transcription of CR2 [TFactS; PMID 10644343]
PAX5 (Paired box protein Pax-5) induces transcription of CR2 [Pavlidis2021; PMID 17513763]
REL (Proto-oncogene c-Rel) induces transcription of CR2 [HTRI, HTRIdb, DoRothEA confidence D; PMID 12444129]
RELA (Transcription factor p65) induces transcription of CR2 [DoRothEA-A, HTRI, HTRIdb, TRRUST, DoRothEA confidence A; PMID 12444129]
RFX5 (DNA-binding protein RFX5) induces transcription of CR2 [HTRI, HTRIdb, DoRothEA confidence D; PMID 12444129]
SATB1 (DNA-binding protein SATB1) induces transcription of CR2 [ExTRI, TRRUST, DoRothEA confidence D; PMID 19487031]
TCF3 (Transcription factor E2-alpha) induces transcription of CR2 [DoRothEA-A, HTRI, HTRIdb, SIGNOR, TRRUST, DoRothEA confidence A; PMID 11739509]
YY1 (Transcriptional repressor protein YY1) induces transcription of CR2 [Pavlidis2021; PMID 17513763]
Small molecules without a cited paper, each acts on CR2: 451668 [CancerDrugsDB]
Binding partners, no direction known: CR2 [HINT, HPRD, NetPath; PMID 11387479, 21527715, 9597125]; IFITM1 [HPRD, NetPath, Wang; PMID 1383329, 9597125]; TP53 [HPRD, SPIKE; PMID 7753047, 16713569]

Intercellular roles and location: adhesion, cell adhesion, cell surface, extracellular, intracellular, plasma membrane, plasma membrane transmembrane, receptor, transmembrane
SIGNOR pathways: EBV infection
NetPath pathways: B cell receptor (BCR)